Organism: Drosophila melanogaster

Components:
- EloB (Elongin-B, UniProt O44226)
- EloC (Elongin-C, UniProt Q7JWD6)
- EloA (Elongin-A, UniProt Q9VCP0)

Evidence: biological system reconstruction evidence based on inference from background scientific knowledge used in manual assertion (ECO:0005547)
References: PMID 24204884

Complex: Elongin transcription elongation complex
Complex Portal accession: CPX-2444

A transcription elongation factor that increases RNA polymerase II elongation rate by suppressing transient pausing.

Properties: EloC increases EloA activity whilst EloB acts as a chaperon that facilitates Elongin complex assembly and enhances its stability.

Gene Ontology: elongin complex (GO:0070449); DNA-templated transcription, elongation (GO:0006354); nucleus (GO:0005634); regulation of DNA-templated transcription, elongation (GO:0032784)